Text mining of the figure suggests these Homo sapiens genes: E2F1, IL6, IL23R
Text mining of the figure suggests these Mus musculus genes: Myc, E2f1, Il6

Caption: The role of adiponectin in the pathogenesis of psoriasis. Adiponectin is secreted by fat cells and can act on keratinocytes and naive T cells. A decreased adiponectin content leads to increased pro-inflammatory cytokines and decreased anti-inflammatory cytokines []. Among these, TNF-α can further affect macrophages and myeloid dendritic cells, resulting in increased secretion of cytokines []. In addition, adiponectin increases the number of Vγ4γδT cells. In keratinocytes, adiponectin can activate the E2F1 gene through the AMPK pathway, and the decrease in adiponectin levels leads to reduced E2F1 gene activation, thereby promoting the proliferation of keratinocytes [–]. In addition, SIRT1 can interact with the FoxO family. Downregulation of SIRT1 leads to abnormal transcriptional regulation of genes related to cell proliferation, survival, apoptosis, and metabolism, resulting in abnormal cell apoptosis [–]. These changes interact with the infiltration of the inflammatory response, which leads to psoriasis
Paper: Adiponectin in psoriasis and its comorbidities: a review. Bai Ruiyang, et al. Lipids Health Dis. 2021;20:87. PMC8353790, F1
Pathway figure: Adiponectin in psoriasis and its comorbidities: a review
